glutamate decarboxylase
EC 4.1.1.15
Class: Lyases > Carbon-carbon lyases > Carboxy-lyases
Systematic name: L-glutamate 1-carboxy-lyase (4-aminobutanoate-forming)
Also called: L-glutamic acid decarboxylase; L-glutamic decarboxylase; cysteic acid decarboxylase; L-glutamate alpha-decarboxylase; aspartate 1-decarboxylase; aspartic alpha-decarboxylase; L-aspartate-alpha-decarboxylase; gamma-glutamate decarboxylase; L-glutamate 1-carboxy-lyase

Reaction:
- L-glutamate = 4-aminobutanoate + CO2

Reactions in KEGG:
- L-Aspartate <=> beta-Alanine + CO2 (R00489)
- L-Cysteate <=> Taurine + CO2 (R01682)
- 3-Sulfino-L-alanine <=> Hypotaurine + CO2 (R02466)
- L-Glutamate <=> 4-Aminobutanoate + CO2 (R00261)

Substrates:
- L-glutamate

Products:
- 4-aminobutanoate; CO2

Pathways:
- Alanine, aspartate and glutamate metabolism (map00250)
- beta-Alanine metabolism (map00410)
- Taurine and hypotaurine metabolism (map00430)
- Butanoate metabolism (map00650)
- Metabolic pathways (map01100)
- Biosynthesis of secondary metabolites (map01110)
- Microbial metabolism in diverse environments (map01120)

Comment:
- A pyridoxal-phosphate protein. The brain enzyme also acts on L-cysteate, 3-sulfino-L-alanine and L-aspartate.

Orthologs:
- glutamate decarboxylase (gadB, gadA, K01580): human GAD1, GAD2; budding yeast GAD1; Arabidopsis GAD2, GAD3, GAD4, GAD5, GAD; E. coli gadB, gadA

History:
- EC 4.1.1.15 created 1961

References:
- AMBE L and SOHONIE K. PURIFICATION AND PROPORTIES OF GLUTAMATE DECARBOXYLASE FROM FIELD BEAN (DOLICHOS LABLAB). Enzymologia 26:98-107 (1963) PMID:14081858
- Nakano Y and Kitaoka S. L-aspartate  -decarboxylase in a cell-free system from Escherichia coli. J Biochem (Tokyo) 70:327-34 (1971) PMID:4937550
- ROBERTS E and FRANKEL S. Further studies of glutamic acid decarboxylase in brain. J Biol Chem 190:505-12 (1951) PMID:14841200
